Ortholog: acrylyl-CoA reductase (NADH)
KEGG ortholog K20143
Symbol: acrC
EC: 1.3.1.95

Reactions catalysed:
Propanoyl-CoA + NAD+ <=> Propenoyl-CoA + NADH + H+ (R10161)

Pathways:
Propanoate metabolism (map00640)
Metabolic pathways (map01100)
Microbial metabolism in diverse environments (map01120)

Functional classification:
Enzymes > 1. Oxidoreductases > 1.3  Acting on the CH-CH group of donors > 1.3.1  With NAD+ or NADP+ as acceptor > 1.3.1.95  acrylyl-CoA reductase (NADH)

Cross-references:
COG: COG1960
GO: 0043958

References:
Kandasamy V et al. Engineering Escherichia coli with acrylate pathway genes for propionic acid synthesis and its impact on mixed-acid fermentation. Appl Microbiol Biotechnol 97:1191-200 (2013) doi:10.1007/s00253-012-4274-y
